MNXR185686: reaction in the MetaNetX namespace

Reaction: (25S)-26-hydroxycholesterol (MNXM163947) + 2 Oxidized-ferredoxins (MNXM588581) + H2O (WATER) = 2 H(+) (MNXM1) + 2 Reduced-ferredoxins (MNXM681091) + cholesterol (MNXM726122) + O2 (MNXM735438)
Mass and charge balanced.
Compounds:
- (25S)-26-hydroxycholesterol (MNXM163947; metacycM:CPD-19070), C27H46O2, charge 0, SMILES C[C@H](CO)CCC[C@@H](C)[C@H]1CC[C@H]2[C@@H]3CC=C4C[C@@H](O)CC[C@]4(C)[C@H]3CC[C@]12C
- Oxidized-ferredoxins (MNXM588581; seedM:cpd27757), Fe2S2*8, charge 6, SMILES [*][*][Fe+3]1([*][*])S[Fe+3]([*][*])([*][*])S1
- H2O (WATER; mnx:WATER), H2O, charge 0, SMILES [H]O[H]
- H(+) (MNXM1; mnx:PROTON), H, charge 1, SMILES [H+]
- Reduced-ferredoxins (MNXM681091; seedM:cpd28082), Fe2S2*8, charge 5, SMILES [*][*][Fe+2]1([*][*])S[Fe+3]([*][*])([*][*])S1
- cholesterol (MNXM726122; chebi:16113), C27H46O, charge 0, SMILES CC(C)CCC[C@@H](C)[C@H]1CC[C@H]2[C@@H]3CC=C4C[C@@H](O)CC[C@]4(C)[C@H]3CC[C@]12C
- O2 (MNXM735438; chebi:15379), O2, charge 0, SMILES O=O

The same reaction in each source database:
- ModelSEED rxn44364: O2 + 2 H+ + Cholesterol + 2 Reduced-ferredoxins = H2O + 2 Oxidized-ferredoxins + (25S)-26-hydroxycholesterol
